Pathway figure: Proposed model: KHK regulates ER proteostasis by promoting IRE1A–XBP1-mediated adaptation and suppressing PERK–CHOP-driven apoptosis
Paper: Beyond fructolysis: Ketohexokinase Orchestrates ER Proteostasis in Nutrient-Stressed Hepatocytes. Salaheldeen Elsaid, et al. Am J Physiol Gastrointest Liver Physiol. 2025 Dec 01;329(6). PMC12765227, F6
Candidate Homo sapiens genes, from OCR of the figure and alias matching: KHK, ATF6, XBP1, EIF2A, ATF4
Candidate Mus musculus genes, from OCR of the figure and alias matching: Scr, Khk, Atf6, Xbp1, Eif2a, Atf4

Caption: Schematic illustration summarizing the dual role of KHK in nutrient-stressed hepatocytes. Under fructose + PA overload, KHK expression supports activation of IRE1α, splicing of Xbp1, and induction of ER chaperones, enabling adaptive proteostasis. In the absence of KHK (e.g., siKhk conditions), this protective pathway is impaired, leading to PERK activation, phosphorylation of eIF2α, induction of Chop and Dr4, and activation of the apoptotic cascade via caspase-8 and caspase-3. This shift results in increased protein aggregation and hepatocyte death
